MNXR155766: UDP-galactose-dependent DGDG synthase(20:5(5Z,8Z,11Z,14Z,17Z)/16:0)

Reaction: Digalactosyl-diacylglycerol(20:5(5Z,8Z,11Z,14Z,17Z)/16:0) (MNXM1092844) + UDP (MNXM1102128) = 1,2-Diacyl-3-O-galactosyl-sn-glycerol(20:5(5Z,8Z,11Z,14Z,17Z)/16:0) (MNXM1093377) + UDP-alpha-D-galactose (MNXM1104754)
Not balanced or not checked.

The same reaction in each source database:
- BiGG DGDGS_EPA_PALM_h (UDP-galactose-dependent DGDG synthase(20:5(5Z,8Z,11Z,14Z,17Z)/16:0)): H+ + UDP C9H11N2O12P2 + Digalactosyl-diacylglycerol(20:5(5Z,8Z,11Z,14Z,17Z)/16:0) = UDPgalactose + 1,2-Diacyl-3-O-galactosyl-sn-glycerol(20:5(5Z,8Z,11Z,14Z,17Z)/16:0)
